Pathway figure: Targeting Chitinase 1 and Chitinase 3-Like 1 as Novel Therapeutic Strategy of Pulmonary Fibrosis
Paper: Targeting Chitinase 1 and Chitinase 3-Like 1 as Novel Therapeutic Strategy of Pulmonary Fibrosis. Suh-Young Lee, et al. Front Pharmacol. 2022;13:826471. PMC8969576, F2
Possible Mus musculus genes, matched automatically to the figure's text: Chit1, Tgfbrap1, Smad7

Caption: Suggested pathway that chitinase 1 uses to regulate TGF-β signaling. Chitinase 1 (CHIT1) binds with transforming growth factor beta receptor associated protein 1 (Tgfbrap1), enhances the canonical receptor mediated Smads2/3 signaling potentially through recruiting of Co-Smad4. CHIT1 also interacts with transcription factor forkhead box O3 (FoxO3) that reduces the nuclear FoxO3 and that results into decreased the Smad7 expression. RI, TGF-β receptor 1; RII, TGF-β receptor 2; p, phosphorylation; ECM, extracellular matrix proteins.
